Data on one enzyme class from the literature (BRENDA) (part 5 of 6)
Reaction: Hydrolysis of proteins, including elastin, by preferential cleavage: -Ala-/- > -Val-/-
Application in Homo sapiens: medicine (major target autoantigen in patients with Wegener's granulomatosis, a systemic vasculitis) [Stummann 1997]; medicine (specific inhibition of PR3 activity to process IL-32 or neutralization of IL-32 by inactive PR3 or its fragments may reduce the consequences of IL-32 in immune regulated diseases) [Novick 2006]; medicine (responsible for eliminating intracellular pathogens and breaking down tissues at inflammatory sites. Possible molecular target for anti-inflammatory agents. Involved in degradation of ECM components and cleavage of inflammatory mediators, platlet activation, induction of endothelial cells and apoptosis, negative feedback regulation of granulopoiesis. Shows bactericidal properties. Is a target of auto-antibodies in Wegeners granulomatosis) [Korkmaz 2008]; medicine (involved in autoimmune small vessel vasculitides, e. g. Wegener´s granulomatosis. PR3 is the main target autoatigen of antineutrophilic cytoplasmic antibodies (ANCA). Structure(charge)-based binding interactions between PR3-ANCA and conformational epitopes of PR3. Binding of PR3 to physiological molecules as well as to autoantibodies may induce and promote proinflammatory responses) [Mueller 2007]; medicine proinflammatory role of membrane PR3 expression may involve interference with macrophage clearance of apoptotic neutrophils [Kantari 2007]; drug development (recombinant PR3 variants have a great potential to study individual anti-PR3 responses and will advance the development of new epitope-based therapeutics) [Jenne 2006]; medicine (PR3 induces DC maturation via protease-activated receptor-2. Wegeners autoantigen PR3 interacts with a gateway receptor (protease-activated receptor-2) on iDCs in vitro, triggering their maturation and licenses them for a Th1-type response potentially favoring granuloma formation in Wegeners granulomatosis. PR3-anti-neutrophil cytoplasmic antibodies are strongly associated with Wegeners granulomatosis. PR3-anti-neutrophil cytoplasmic antibodies opsonization of apoptotic neutrophils results in effective phagocytosis by human monocyte-derived macrophages and leads to up-regulation of proinflammatory mediator production. An animal model for PR3-anti-neutrophil cytoplasmic antibodies-associated vasculitis that shows characteristics similar to human Wegeners granulomatosis is not yet available) [Csernok 2008]; medicine (in patients with Wegeners granulomatosis, epitope recognition by anti-neutrophil cytoplasmic antibodies (ANCA) is affected by the glycosylation status of PR3) [Specks 2007]
Application in Homo sapiens: drug development (optimized sequences, which allow close interaction with the extended active site of Pr3 for the development of peptide or pseudopeptide inhibitors that do not interfere with Pr3-related proteases) [Korkmaz 2007]; drug development (design of inhibitors aimed at neutralizing the cleavage activity of PR3 toward endogenous annexin 1 and hence suitable for development as novel anti-inflammatory therapeutics) [Vong 2007]; medicine (PR3- and CD177-expressing neutrophils constitute a subpopulation of neutrophils with an unknown role in the innate immune system, which may play an important role in diseases such as Wegeners granulomatosis and polycythemia vera) [Bauer 2007]; medicine (down-regulation of anticoagulation during inflammation by rapid endothelial cell protein C receptor proteolysis by PR3) [Villegas-Mendez 2007]; medicine (novel anti-proteinase-3-human native-human recombinant enzyme-linked immunosorbent assay (ELISA) with a very high sensitivity for the detection of proteinase-3-antineutrophil cytoplasmic antibodies (ANCA) in patients with ANCA-associated vasculitis with C-ANCA) [Damoiseaux 2009]; medicine (extra-intestinal pulmonary complications of ulcerative colitis with elevated proteinase-3 anti-neutrophil cytoplasmic antibody resembling Wegeners granulomatosis and spontaneous improvement) [Kasuga 2008]; design of potent and highly specific substrates of proteinase 3 and other proteinases optimized in the prime site region [Wysocka 2010a]; medicine (the substrate N-Boc-3-[2-[2-(1'-methyl)pyrrolo]benzoxazol-5-yl]-Ala-Tyr-Tyr-Abu-(5-amino-2-nitrobenzamide) may be used for the construction of a very reliable, inexpensive, and easy to use diagnostic test for PR3 determination) [Wysocka 2010b]; medicine (only therapies based on the dual inhibition of caspase 1 and serine proteases will be successful in the management of complex inflammatory diseases in humans) [Joosten 2009]; drug development (either blocking the membrane presentation of PR3 or neutralizing the functions of its binding partners may generate novel therapeutic strategies for anti-neutrophil cytoplasmic autoantibodies-associated vasculitis) [Hu 2009b]; medicine (neutrophil-activating potential of cANCAs can vary in patients, depending on the association rates, target specificities, and titers of antibodies, as well as on local concentrations of human PR3 inhibitors) [Kuhl 2010]; analysis (knowledge of the protonation states of the ionizable residues in an enzyme like PR3 is a prerequisite to an accurate description of its structure and mechanism) [Hajjar 2009]
Application in Homo sapiens: medicine (PRTN3 is a promising antigen for immunotherapy of myeloid leukemia) [Piesche 2009]; medicine (in all individuals tested, neutrophils are either double-positive or double-negative for mPR3 and CD177. The proportion of double-positive neutrophils is increased significantly in anti-neutrophil cytoplasmic antibodies-associated systemic vasculitis and systemic lupus erythematosus patients. The proportion of mPR3+/CD177+ cells is not correlated to general inflammation, renal function, age, sex, drug treatment and levels of circulating PR3. The increased membrane expression of PR3 found in anti-neutrophil cytoplasmic antibodies-associated systemic vasculitis is not linked directly to circulating PR3 or PR3 gene transcription, but is dependent upon CD177 expression and correlated with the transcription of the CD177 gene) [Abdgawad 2010]; medicine (affinity chromatography of neutrophil lysates using epoxy beads coated with Streptococcus sanguinis reveals involvement of PR3 in phagocytosis of Streptococcus sanguinis. Enzymatic cleavage of the glycosylphosphatidylinositol linker of NB1, a co-receptor for membrane-bound PR3, significantly reduces the phagocytosis. The neutralization of membrane-bound PR3 with antibody reduces both binding and phagocytosis of Streptococcus sanguinis. Protease activity is required for phagocytosis, and protease-activated receptor PAR2 is involved in signal transmission from PR3 during this process) [Kim 2011]; drug development (enzyme inhibitors may prove to be targets for the generation of agents in the treatment of neutrophilic inflammatory disease) [Hwang 2015]; diagnostics (anti-neutrophil cytoplasmic antibodies with proteinase 3 specificity are a useful laboratory biomarker for the diagnosis of granulomatosis with polyangiitis, i.e.Wegener's granulomatosis) [Hinkofer 2015]; drug development (proteinase 3-inhibiting antibodies may play a role in autoimmune vasculitis and can be exploited as highly selective inhibitors) [Hinkofer 2013]
Organism in Homo sapiens: healthy [Renesto 1994]
Substrates and products in Mus musculus: MeOSuc-AAPV-4-nitroanilide + H2O -> MeOSuc-AAPV + 4-nitroaniline (52 mM NaCl, 0.5% Triton X-100 (w/v), 10% dimethylformamide (v/v), pH 8.0) [Wiesner 2005]; MeOSuc-AIPM-4-nitroanilide + H2O -> MeOSuc-AIPM + 4-nitroaniline (52 mM NaCl, 0.5% Triton X-100 (w/v), 10% dimethylformamide (v/v), pH 8.0) [Wiesner 2005]; oxidized insulin B chain + H2O -> ? (52 mM NaCl, 0.5% Triton X-100 (w/v), 10% dimethylformamide (v/v), pH 8.0) [Wiesner 2005]; Suc-AAA-4-nitroanilide + H2O -> Suc-AAA + 4-nitroaniline (52 mM NaCl, 0.5% Triton X-100 (w/v), 10% dimethylformamide (v/v), pH 8.0) [Wiesner 2005]; Suc-AAPL-4-nitroanilide + H2O -> Suc-AAPL + 4-nitroaniline (52 mM NaCl, 0.5% Triton X-100 (w/v), 10% dimethylformamide (v/v), pH 8.0) [Wiesner 2005]; Suc-AAPV-4-nitroanilide + H2O -> Suc-AAPV + 4-nitroaniline (52 mM NaCl, 0.5% Triton X-100 (w/v), 10% dimethylformamide (v/v), pH 8.0) [Wiesner 2005]; surfactant protein D + H2O -> ? (product: a fragment of about 35000 Da) [Hirche 2004]; DRDAVDRDID + H2O -> ? [Hajjar 2007]; DVARVKDRQEG + H2O -> ? [Hajjar 2007]; GDVAVYEEN + H2O -> ? [Hajjar 2007]; in mouse PR3 binding sites S6, S5, S1' and S3' are clearly polar, S2' is pretty polar, while S4, S3, S1, S4' are rather hydrophobic. VADVKDR does not interact properly with mouse PR3 [Hajjar 2007]; RDVARCRDRQEG + H2O -> ? [Hajjar 2007]; RDVARCRDRQQG + H2O -> ? [Hajjar 2007]; VARVRDR + H2O -> ? [Hajjar 2007]; unlike human PR3, mouse PR3 is unlikely to bind substrates with acidic groups (Asp, Glu) on the S side. Efficient substrates of human PR3 may be poor substrates of mouse PR3 [Hajjar 2010]
Inhibitors (-) in Mus musculus: alpha1-antitrypsin (MeOSuc-AAPV-4-nitroanilide as substrate, 1% Triton X-100 (w/v), 20% dimethylformamide (v/v), pH 8.0, IC50 = 0.74 M) [Wiesner 2005]; Eglin c (MeOSuc-AAPV-4-nitroanilide as substrate, 1% Triton X-100 (w/v), 20% dimethylformamide (v/v), pH 8.0, IC50 = 3.3 M) [Wiesner 2005]; elafin (MeOSuc-AAPV-4-nitroanilide as substrate, 1% Triton X-100 (w/v), 20% dimethylformamide (v/v), pH 8.0, IC50 = 0.99 M) [Wiesner 2005]; SLPI (MeOSuc-AAPV-4-nitroanilide as substrate, 1% Triton X-100 (w/v), 20% dimethylformamide (v/v), pH 8.0, limited inhibition, more than 75% of activity remained in the presence of the highest concentration of inhibitor) [Wiesner 2005]; Val15-aprotinin (MeOSuc-AAPV-4-nitroanilide as substrate, 1% Triton X-100 (w/v), 20% dimethylformamide (v/v), pH 8.0, IC50 = 447 M) [Wiesner 2005]
IC50 in Mus musculus: 740 mM for alpha1-antitrypsin (MeOSuc-AAPV-4-nitroanilide as substrate, 1% Triton X-100 (w/v), 20% dimethylformamide (v/v), pH 8.0, IC50 = 0.74 M) [Wiesner 2005]; 990 mM for elafin (MeOSuc-AAPV-4-nitroanilide as substrate, 1% Triton X-100 (w/v), 20% dimethylformamide (v/v), pH 8.0, IC50 = 0.99 M) [Wiesner 2005]; 3300 mM for Eglin c (MeOSuc-AAPV-4-nitroanilide as substrate, 1% Triton X-100 (w/v), 20% dimethylformamide (v/v), pH 8.0, IC50 = 3.3 M) [Wiesner 2005]; 447000 mM for Val15-aprotinin (MeOSuc-AAPV-4-nitroanilide as substrate, 1% Triton X-100 (w/v), 20% dimethylformamide (v/v), pH 8.0, IC50 = 447 M) [Wiesner 2005]
KM in Mus musculus: 0.61 mM for Suc-AAA-4-nitroanilide (52 mM NaCl, 0.5% Triton X-100 (w/v), 10% dimethylformamide (v/v), pH 8.0) [Wiesner 2005]; 1.1 mM for MeOSuc-AAPV-4-nitroanilide (52 mM NaCl, 0.5% Triton X-100 (w/v), 10% dimethylformamide (v/v), pH 8.0) [Wiesner 2005]; 1.5 mM for MeOSuc-AIPM-4-nitroanilide (52 mM NaCl, 0.5% Triton X-100 (w/v), 10% dimethylformamide (v/v), pH 8.0) [Wiesner 2005]; 2.5 mM for Suc-AAPV-4-nitroanilide (52 mM NaCl, 0.5% Triton X-100 (w/v), 10% dimethylformamide (v/v), pH 8.0) [Wiesner 2005]; 3.5 mM for Suc-AAPL-4-nitroanilide (52 mM NaCl, 0.5% Triton X-100 (w/v), 10% dimethylformamide (v/v), pH 8.0) [Wiesner 2005]
kcat in Mus musculus: 0.031 s-1 for Suc-AAA-4-nitroanilide (52 mM NaCl, 0.5% Triton X-100 (w/v), 10% dimethylformamide (v/v), pH 8.0) [Wiesner 2005]; 0.16 s-1 for Suc-AAPL-4-nitroanilide (52 mM NaCl, 0.5% Triton X-100 (w/v), 10% dimethylformamide (v/v), pH 8.0) [Wiesner 2005]; 6.2 s-1 for MeOSuc-AAPV-4-nitroanilide (52 mM NaCl, 0.5% Triton X-100 (w/v), 10% dimethylformamide (v/v), pH 8.0) [Wiesner 2005]; 7.2 s-1 for MeOSuc-AIPM-4-nitroanilide (52 mM NaCl, 0.5% Triton X-100 (w/v), 10% dimethylformamide (v/v), pH 8.0) [Wiesner 2005]; 11.2 s-1 for Suc-AAPV-4-nitroanilide (52 mM NaCl, 0.5% Triton X-100 (w/v), 10% dimethylformamide (v/v), pH 8.0) [Wiesner 2005]
Function in Mus musculus: malfunction (in mice lacking neutrophil serine PR3 (DPPI-/- mice), inhibition of caspase 1 activity results in decreased bioactive IL-1beta concentrations in the synovial tissue and less suppression of chondrocyte anabolic function. Dual blockade of both PR3 and caspase 1 leads to protection against cartilage and bone destruction. Deficiency of PR3 in combination with inhibition of caspase 1 does not reduce the joint swelling in streptococcal cell wall-induced acute arthritis) [Joosten 2009]; physiological function (caspase 1-independent processing of IL-1beta occurs in arthritis by serine proteases such as PR3) [Joosten 2009]
Localisation in Mus musculus: membrane (behaves as a peripheral membrane protein. The mouse form is globally more electronegative than the human form. As a consequence of differences in sequence and structural properties, mouse PR3 is likely to be able to bind to the plasma membrane using the same region as human PR3, although less strongly and specifically) [Hajjar 2010]
Source tissue in Mus musculus: lung [Hirche 2004]; neutrophil [Hirche 2004]; polymorphonuclear neutrophil [Hajjar 2010]; bone marrow (proteinase 3 is considerably more expressed in bone marrow than in the peripheral blood) [Relle 2011]; leukocyte (low expression) [Relle 2011]
Subunits in Mus musculus: x * 30000, SDS-PAGE [Wiesner 2005]; multimer (3 * 29000 + 1 * 22000, SDS-PAGE) [Relle 2011]
Molecular weight in Mus musculus: 30000 Da (x * 30000, SDS-PAGE) [Wiesner 2005]; 22000 Da (3 * 29000 + 1 * 22000, SDS-PAGE) [Relle 2011]; 29000 Da (3 * 29000 + 1 * 22000, SDS-PAGE) [Relle 2011]
pI in Mus musculus: 6.7 (calculated from amino acid sequence) [Wiesner 2005]
Cloning in Mus musculus: expression in HMC-1 cells and 293 cells [Wiesner 2005]
Application in Mus musculus: medicine (PR3-anti-neutrophil cytoplasmic antibodies from Wegeners granulomatosis patients do not recognize the natively folded murine PR3) [Csernok 2008]

Enzyme: EC 3.4.21.76: Myeloblastin.
Names used in Homo sapiens: PR3 [Korkmaz 2002, He 2000, Goldmann 1999, Witko-Sarsat 2002, Campbell 2000, Korkmaz 2004, Lombard 2005, Csernok 2006, Nobar 2005, Wiesner 2005, Dublet 2005, Pederzoli 2005, Hajjar 2006, Pendergraft 2004, Novick 2006, Korkmaz 2008, Mueller 2007, Kantari 2007, Jenne 2006, Csernok 2008, Hajjar 2007, Specks 2007, Korkmaz 2007, Vong 2007, Fridlich 2006]; PR3 [Bauer 2007, Villegas-Mendez 2007, Damoiseaux 2009, Kasuga 2008, Wysocka 2010a, Wysocka 2010b, Hu 2009a, Joosten 2009, Hu 2009b, Hajjar 2010, Korkmaz 2009, Kahn 2009, Kuhl 2010, Hajjar 2009, Hua 2009, Hwang 2015, Hinkofer 2015, Hinkofer 2013, Budnjo 2014, Grzywa 2019, Popow-Stellmaszyk 2018, Martin 2016]; proteinase 3 [Korkmaz 2002, Groutas 1998, He 2000, Goldmann 1999, Koehl 2003, Campbell 2000, Stummann 1997, Korkmaz 2004, Lombard 2005, Csernok 2006, Zani 2004, Nobar 2005, Wiesner 2005, Dublet 2005, Pederzoli 2005, Schreiber 2004, Pendergraft 2004, Novick 2006, Korkmaz 2008, Mueller 2007, Kantari 2007, Jenne 2006, Csernok 2008, Hajjar 2007, Specks 2007]; proteinase 3 [Vong 2007, Fridlich 2006, Bauer 2007, Villegas-Mendez 2007, Wysocka 2010a, Wysocka 2010b, Hu 2009a, Joosten 2009, Hu 2009b, Hajjar 2010, Korkmaz 2009, Kahn 2009, Kuhl 2010, Hajjar 2009, Piesche 2009, Hwang 2015, Hinkofer 2015, Hinkofer 2013, Budnjo 2014, Grzywa 2019, Popow-Stellmaszyk 2018, Fu 2018, Martin 2016]; human leukocyte proteinase 3 [Groutas 1997]; human proteinase 3 [Goldmann 1999, Stummann 1997]; Proteinase-3 [Witko-Sarsat 2002, Hirche 2004, Pederzoli 2005, Damoiseaux 2009, Armstrong 2009, Kasuga 2008, Hua 2009]; neutrophil proteinase 3 [Koehl 2003, Budnjo 2014]; myeloblastin [Lombard 2005, Dublet 2005, Hajjar 2010]; proteinase3 [Hajjar 2006]; Wegener autoantigen [Kantari 2007]; protease 3 [Korkmaz 2007]; neutrophil protease PR3 [Villegas-Mendez 2007]; surface proteinase 3 [Villegas-Mendez 2007]; PR-3 [Armstrong 2009, Hua 2009]; p29b [Hajjar 2010]; PRTN3 [Piesche 2009]; hPR-3 [Fu 2018]; human PR3 [Fu 2018]; membrane proteinase 3 [Chen 2018]; mPR3 [Chen 2018]
Protein in Mus musculus: Prtn3 (Q61096) [Wiesner 2005, Hirche 2004, Relle 2011]; studied in [Jenne 2006, Csernok 2008, Hajjar 2007, Hajjar 2010]; male C57BL/6 and BALB/c mice [Joosten 2009]
Names used in Mus musculus: PR3 [Wiesner 2005, Jenne 2006, Csernok 2008, Hajjar 2007, Joosten 2009, Hajjar 2010]; proteinase 3 [Wiesner 2005, Jenne 2006, Csernok 2008, Hajjar 2007, Joosten 2009, Hajjar 2010]; Proteinase-3 [Hirche 2004]; myeloblastin [Hajjar 2010]; p29b [Hajjar 2010]

References:
[Renesto 1994] Renesto, P.; Halbwachs-Mecarelli, L.; Nusbaum, P.; Lesavre, P.; Chignard, M. Proteinase 3. A neutrophil proteinase with activity on platelets (1994), J. Immunol., 152, 4612-4617.
[Korkmaz 2002] Korkmaz, B.; Attucci, S.; Hazouard, E.; Ferrandiere, M.; Jourdan, M.L.; Brillard-Bourdet, M.; Juliano, L.; Gauthier, F. Discriminating between the activities of human neutrophil elastase and proteinase 3 using serpin-derived fluorogenic substrates (2002), J. Biol. Chem., 277, 39074-39081.
[Groutas 1997] Groutas, W.C.; Ruan, S.; Kuang, R.; Hook, J.B.; Sands, H. Inhibition of human leukocyte proteinase 3 by a novel recombinant serine proteinase inhibitor (LEX032) (1997), Biochem. Biophys. Res. Commun., 233, 697-699.
[Groutas 1998] Groutas, W.C.; Kuang, R.; Ruan, S.; Epp, J.B.; Venkataraman, R.; Truong, T.M. Potent and specific inhibition of human leukocyte elastase, cathepsin G and proteinase 3 by sulfone derivatives employing the 1,2,5-thiadiazolidin-3-one 1,1 dioxide scaffold (1998), Bioorg. Med. Chem., 6, 661-671.
[He 2000] He, S.; Kuang, R.; Venkataraman, R.; Tu, J.; Truong, T.M.; Chan, H.K.; Groutas, W.C. Potent inhibition of serine proteases by heterocyclic sulfide derivatives of 1,2,5-thiadiazolidin-3-one 1,1 dioxide (2000), Bioorg. Med. Chem., 8, 1713-1717.
[Goldmann 1999] Goldmann, W.H.; Niles, J.L.; Arnaout, M.A. Interaction of purified human proteinase 3 (PR3) with reconstituted lipid bilayers (1999), Eur. J. Biochem., 261, 155-162.
[Witko-Sarsat 2002] Witko-Sarsat, V.; Canteloup, S.; Durant, S.; Desdouets, C.; Chabernaud, R.; Lemarchand, P.; Descamps-Latscha, B. Cleavage of p21waf1 by proteinase-3, a myeloid-specific serine protease, potentiates cell proliferation (2002), J. Biol. Chem., 277, 47338-47347.
[Koehl 2003] Koehl, C.; Knight, C.G.; Bieth, J.G. Compared action of neutrophil proteinase 3 and elastase on model substrates. Favorable effect of S'-P' interactions on proteinase 3 catalysts (2003), J. Biol. Chem., 278, 12609-12612.
[Campbell 2000] Campbell, E.J.; Campbell, M.A.; Owen, C.A. Bioactive proteinase 3 on the cell surface of human neutrophils: quantification, catalytic activity, and susceptibility to inhibition (2000), J. Immunol., 165, 3366-3374.
[Stummann 1997] Stummann, L.; Wiik, A. A simple high yield procedure for purification of human proteinase 3, the main molecular target of cANCA (1997), J. Immunol. Methods, 206, 35-42.
[Korkmaz 2004] Korkmaz, B.; Attucci, S.; Moreau, T.; Godat, E.; Juliano, L.; Gauthier, F. Design and use of highly specific substrates of neutrophil elastase and proteinase 3 (2004), Am. J. Respir. Cell Mol. Biol., 30, 801-807.
[Lombard 2005] Lombard, C.; Bouchu, D.; Wallach, J.; Saulnier, J. Proteinase 3 hydrolysis of peptides derived from human elastin exon 24 (2005), Amino Acids, 28, 403-408.
[Csernok 2006] Csernok, E.; Ai, M.; Gross, W.L.; Wicklein, D.; Petersen, A.; Lindner, B.; Lamprecht, P.; Holle, J.U.; Hellmich, B. Wegener autoantigen induces maturation of dendritic cells and licenses them for Th1 priming via the protease-activated receptor-2 pathway (2006), Blood, 107, 4440-4448.
[Zani 2004] Zani, M.L.; Nobar, S.M.; Lacour, S.A.; Lemoine, S.; Boudier, C.; Bieth, J.G.; Moreau, T. Kinetics of the inhibition of neutrophil proteinases by recombinant elafin and pre-elafin (trappin-2) expressed in Pichia pastoris (2004), Eur. J. Biochem., 271, 2370-2378.
[Nobar 2005] Nobar, S.M.; Zani, M.L.; Boudier, C.; Moreau, T.; Bieth, J.G. Oxidized elafin and trappin poorly inhibit the elastolytic activity of neutrophil elastase and proteinase 3 (2005), FEBS J., 272, 5883-5893.
[Wiesner 2005] Wiesner, O.; Litwiller, R.D.; Hummel, A.M.; Viss, M.A.; McDonald, C.J.; Jenne, D.E.; Fass, D.N.; Specks, U. Differences between human proteinase 3 and neutrophil elastase and their murine homologues are relevant for murine model experiments (2005), FEBS Lett., 579, 5305-5312.
[Hirche 2004] Hirche, T.O.; Crouch, E.C.; Espinola, M.; Brokelman, T.J.; Mecham, R.P.; DeSilva, N.; Cooley, J.; Remold-O'Donnell, E.; Belaaouaj, A. Neutrophil serine proteinases inactivate surfactant protein D by cleaving within a conserved subregion of the carbohydrate recognition domain (2004), J. Biol. Chem., 279, 27688-27698.
[Dublet 2005] Dublet, B.; Ruello, A.; Pederzoli, M.; Hajjar, E.; Courbebaisse, M.; Canteloup, S.; Reuter, N.; Witko-Sarsat, V. Cleavage of p21/WAF1/CIP1 by proteinase 3 modulates differentiation of a monocytic cell line. Molecular analysis of the cleavage site (2005), J. Biol. Chem., 280, 30242-30253.
[Pederzoli 2005] Pederzoli, M.; Kantari, C.; Gausson, V.; Moriceau, S.; Witko-Sarsat, V. Proteinase-3 induces procaspase-3 activation in the absence of apoptosis: potential role of this compartmentalized activation of membrane-associated procaspase-3 in neutrophils (2005), J. Immunol., 174, 6381-6390.
[Hajjar 2006] Hajjar, E.; Korkmaz, B.; Gauthier, F.; Brandsdal, B.O.; Witko-Sarsat, V.; Reuter, N. Inspection of the binding sites of proteinase3 for the design of a highly specific substrate (2006), J. Med. Chem., 49, 1248-1260.
[Schreiber 2004] Schreiber, A.; Luft, F.C.; Kettritz, R. Membrane proteinase 3 expression and ANCA-induced neutrophil activation (2004), Kidney Int., 65, 2172-2183.
[Pendergraft 2004] Pendergraft, W.F.3rd.; Rudolph, E.H.; Falk, R.J.; Jahn, J.E.; Grimmler, M.; Hengst, L.; Jennette, J.C.; Preston, G.A. Proteinase 3 sidesteps caspases and cleaves p21 Waf1/Cip1/Sdi1 to induce endothelial cell apoptosis (2004), Kidney Int., 65, 75-84.
[Novick 2006] Novick, D.; Rubinstein, M.; Azam, T.; Rabinkov, A.; Dinarello, C.A.; Kim, S.H. Proteinase 3 is an IL-32 binding protein (2006), Proc. Natl. Acad. Sci. USA, 103, 3316-3321.
[Korkmaz 2008] Korkmaz, B.; Moreau, T.; Gauthier, F. Neutrophil elastase, proteinase 3 and cathepsin G: physicochemical properties, activity and physiopathological functions (2008), Biochimie, 90, 227-242.
[Mueller 2007] Mueller, A.; Voswinkel, J.; Gottschlich, S.; Csernok, E. Human proteinase 3 (PR3) and its binding molecules: implications for inflammatory and PR3-related autoimmune responses (2007), Ann. N. Y. Acad. Sci., 1109, 84-92.
[Kantari 2007] Kantari, C.; Pederzoli-Ribeil, M.; Amir-Moazami, O.; Gausson-Dorey, V.; Moura, I.C.; Lecomte, M.C.; Benhamou, M.; Witko-Sarsat, V. Proteinase 3, the Wegener autoantigen, is externalized during neutrophil apoptosis: evidence for a functional association with phospholipid scramblase 1 and interference with macrophage phagocytosis (2007), Blood, 110, 4086-4095.
[Jenne 2006] Jenne, D.E.; Kuhl, A. Production and applications of recombinant proteinase 3, Wegeners autoantigen: problems and perspectives (2006), Clin. Nephrol., 66, 153-159.
[Csernok 2008] Csernok, E.; Moosig, F.; Gross, W.L. Pathways to ANCA production: From differentiation of dendritic cells by proteinase 3 to B lymphocyte maturation in Wegeners granuloma (2008), Clin. Rev. Allergy Immunol., 34, 300-306.
[Hajjar 2007] Hajjar, E.; Korkmaz, B.; Reuter, N. Differences in the substrate binding sites of murine and human proteinase 3 and neutrophil elastase (2007), FEBS Lett., 581, 5685-5690.
[Specks 2007] Specks, U.; Fass, D.N.; Finkielman, J.D.; Hummel, A.M.; Viss, M.A.; Litwiller, R.D.; McDonald, C.J. Functional significance of Asn-linked glycosylation of proteinase 3 for enzymatic activity, processing, targeting, and recognition by anti-neutrophil cytoplasmic antibodies (2007), J. Biochem., 141, 101-112.
[Korkmaz 2007] Korkmaz, B.; Hajjar, E.; Kalupov, T.; Reuter, N.; Brillard-Bourdet, M.; Moreau, T.; Juliano, L.; Gauthier, F. Influence of charge distribution at the active site surface on the substrate specificity of human neutrophil protease 3 and elastase. A kinetic and molecular modeling analysis (2007), J. Biol. Chem., 282, 1989-1997.
[Vong 2007] Vong, L.; DAcquisto, F.; Pederzoli-Ribeil, M.; Lavagno, L.; Flower, R.J.; Witko-Sarsat, V.; Perretti, M. Annexin 1 cleavage in activated neutrophils: a pivotal role for proteinase 3 (2007), J. Biol. Chem., 282, 29998-30004.
[Fridlich 2006] Fridlich, R.; David, A.; Aviram, I. Membrane proteinase 3 and its interactions within microdomains of neutrophil membranes (2006), J. Cell. Biochem., 99, 117-125.
[Bauer 2007] Bauer, S.; Abdgawad, M.; Gunnarsson, L.; Segelmark, M.; Tapper, H.; Hellmark, T. Proteinase 3 and CD177 are expressed on the plasma membrane of the same subset of neutrophils (2007), J. Leukoc. Biol., 81, 458-464.
[Villegas-Mendez 2007] Villegas-Mendez, A.; Montes, R.; Ambrose, L.R.; Warrens, A.N.; Laffan, M.; Lane, D.A. Proteolysis of the endothelial cell protein C receptor by neutrophil proteinase 3 (2007), J. Thromb. Haemost., 5, 980-988.
[Damoiseaux 2009] Damoiseaux, J.; Daehnrich, C.; Rosemann, A.; Probst, C.; Komorowski, L.; Stegeman, C.A.; Egerer, K.; Hiepe, F.; van Paassen, P.; Stoecker, W.; Schlumberger, W.; Tervaert, J.W. A novel enzyme-linked immunosorbent assay using a mixture of human native and recombinant proteinase-3 significantly improves the diagnostic potential for antineutrophil cytoplasmic antibody-associated vasculitis (2009), Ann. Rheum. Dis., 68, 228-233.
[Armstrong 2009] Armstrong, L.; Godinho, S.I.; Uppington, K.M.; Whittington, H.A.; Millar, A.B. Tumour necrosis factor-alpha processing in interstitial lung disease: a potential role for exogenous proteinase-3 (2009), Clin. Exp. Immunol., 156, 336-343.
[Kasuga 2008] Kasuga, A.; Mandai, Y.; Katsuno, T.; Sato, T.; Yamaguchi, T.; Yokosuka, O. Pulmonary complications resembling Wegeners granulomatosis in ulcerative colitis with elevated proteinase-3 anti-neutrophil cytoplasmic antibody (2008), Intern. Med., 47, 1211-1214.
[Wysocka 2010a] Wysocka, M.; Lesner, A.; Majkowska, G.; Legowska, A.; Guzow, K.; Rolka, K.; Wiczk, W. The new fluorogenic substrates of neutrophil proteinase 3 optimized in prime site region (2010), Anal. Biochem., 399, 196-201.
[Wysocka 2010b] Wysocka, M.; Lesner, A.; Guzow, K.; Kulczycka, J.; Legowska, A.; Wiczk, W.; Rolka, K. Highly specific substrates of proteinase 3 containing 3-(2-benzoxazol-5-yl)-l-alanine and their application for detection of this enzyme in human serum (2010), Anal. Chem., 82, 3883-3889.
[Hu 2009a] Hu, N.; Westra, J.; Huitema, M.G.; Bijl, M.; Brouwer, E.; Stegeman, C.A.; Heeringa, P.; Limburg, P.C.; Kallenberg, C.G. Coexpression of CD177 and membrane proteinase 3 on neutrophils in antineutrophil cytoplasmic autoantibody-associated systemic vasculitis: anti-proteinase 3-mediated neutrophil activation is independent of the role of CD177-expressing neutrophils (2009), Arthritis Rheum., 60, 1548-1557.
[Joosten 2009] Joosten, L.A.; Netea, M.G.; Fantuzzi, G.; Koenders, M.I.; Helsen, M.M.; Sparrer, H.; Pham, C.T.; van der Meer, J.W.; Dinarello, C.A.; van den Berg, W.B. Inflammatory arthritis in caspase 1 gene-deficient mice: contribution of proteinase 3 to caspase 1-independent production of bioactive interleukin-1beta (2009), Arthritis Rheum., 60, 3651-3662.
[Hu 2009b] Hu, N.; Westra, J.; Kallenberg, C.G. Membrane-bound proteinase 3 and its receptors: relevance for the pathogenesis of Wegeners Granulomatosis (2009), Autoimmun. Rev., 8, 510-514.
[Hajjar 2010] Hajjar, E.; Broemstrup, T.; Kantari, C.; Witko-Sarsat, V.; Reuter, N. Structures of human proteinase 3 and neutrophil elastase - so similar yet so different (2010), FEBS J., 277, 2238-2254.
[Korkmaz 2009] Korkmaz, B.; Jaillet, J.; Jourdan, M.L.; Gauthier, A.; Gauthier, F.; Attucci, S. Catalytic activity and inhibition of Wegener antigen proteinase 3 on the cell surface of human polymorphonuclear neutrophils (2009), J. Biol. Chem., 284, 19896-19902.
[Kahn 2009] Kahn, R.; Hellmark, T.; Leeb-Lundberg, L.M.; Akbari, N.; Todiras, M.; Olofsson, T.; Wieslander, J.; Christensson, A.; Westman, K.; Bader, M.; Mueller-Esterl, W.; Karpman, D. Neutrophil-derived proteinase 3 induces kallikrein-independent release of a novel vasoactive kinin (2009), J. Immunol., 182, 7906-7915.
[Kuhl 2010] Kuhl, A.; Korkmaz, B.; Utecht, B.; Kniepert, A.; Schoenermarck, U.; Specks, U.; Jenne, D.E. Mapping of conformational epitopes on human proteinase 3, the autoantigen of Wegener's granulomatosis (2010), J. Immunol., 185, 387-399.
[Hajjar 2009] Hajjar, E.; Dejaegere, A.; Reuter, N. Challenges in pKa predictions for proteins: the case of Asp213 in human proteinase 3 (2009), J. Phys. Chem. A, 113, 11783-11792.
[Hua 2009] Hua, F.; Wilde, B.; Dolff, S.; Witzke, O. T-lymphocytes and disease mechanisms in Wegeners granulomatosis (2009), Kidney Blood Press. Res., 32, 389-398.
[Piesche 2009] Piesche, M.; Hildebrandt, Y.; Chapuy, B.; Wulf, G.G.; Truemper, L.; Schroers, R. Characterization of HLA-DR-restricted T-cell epitopes derived from human proteinase 3 (2009), Vaccine, 27, 4718-4723.
[Abdgawad 2010] Abdgawad, M.; Gunnarsson, L.; Bengtsson, A.A.; Geborek, P.; Nilsson, L.; Segelmark, M.; Hellmark, T. Elevated neutrophil membrane expression of proteinase 3 is dependent upon CD177 expression (2010), Clin. Exp. Immunol., 161, 89-97.
[Kim 2011] Kim, Y.C.; Shin, J.E.; Lee, S.H.; Chung, W.J.; Lee, Y.S.; Choi, B.K.; Choi, Y. Membrane-bound proteinase 3 and PAR2 mediate phagocytosis of non-opsonized bacteria in human neutrophils (2011), Mol. Immunol., 48, 1966-1974.
[Relle 2011] Relle, M.; Thomaidis, T.; Galle, P.R.; Schwarting, A. Comparative aspects of murine proteinase 3 (2011), Rheumatol. Int., 31, 1105-1111.
[Hwang 2015] Hwang, T.L.; Wang, W.H.; Wang, T.Y.; Yu, H.P.; Hsieh, P.W. Synthesis and pharmacological characterization of 2-aminobenzaldehyde oxime analogs as dual inhibitors of neutrophil elastase and proteinase 3 (2015), Bioorg. Med. Chem., 23, 1123-1134.
[Hinkofer 2015] Hinkofer, L.C.; Hummel, A.M.; Stone, J.H.; Hoffman, G.S.; Merkel, P.A.; Spiera, E.R.; St Clair, W.; McCune, J.W.; Davis, J.C.; Specks, U.; Jenne, D.E. Allosteric modulation of proteinase 3 activity by anti-neutrophil cytoplasmic antibodies in granulomatosis with polyangiitis (2015), J. Autoimmun., 59, 43-52.
[Hinkofer 2013] Hinkofer, L.C.; Seidel, S.A.; Korkmaz, B.; Silva, F.; Hummel, A.M.; Braun, D.; Jenne, D.E.; Specks, U. A monoclonal antibody (MCPR3-7) interfering with the activity of proteinase 3 by an allosteric mechanism (2013), J. Biol. Chem., 288, 26635-26648.
[Budnjo 2014] Budnjo, A.; Narawane, S.; Grauffel, C.; Schillinger, A.S.; Fossen, T.; Reuter, N.; Haug, B.E. Reversible ketomethylene-based inhibitors of human neutrophil proteinase 3 (2014), J. Med. Chem., 57, 9396-9408.
[Grzywa 2019] Grzywa, R.; Lesner, A.; Korkmaz, B.; Sienczyk, M. Proteinase 3 phosphonic inhibitors (2019), Biochimie, 166, 142-149 .
[Popow-Stellmaszyk 2018] Popow-Stellmaszyk, J.; Bajorowicz, B.; Malankowska, A.; Wysocka, M.; Klimczuk, T.; Zaleska-Medynska, A.; Lesner, A. Design, synthesis, and enzymatic evaluation of novel ZnO quantum Dot-based assay for detection of proteinase 3 activity (2018), Bioconjug. Chem., 29, 1576-1583 .
[Fu 2018] Fu, Z.; Thorpe, M.; Akula, S.; Chahal, G.; Hellman, L.T. Extended cleavage specificity of human neutrophil elastase, human proteinase 3, and their distant ortholog clawed frog PR3 - three elastases with similar primary but different extended specificities and stability (2018), Front. Immunol., 9, 2387 .
[Chen 2018] Chen, Y.; Liu, Z.; Pan, T.; Chen, E.; Mao, E.; Chen, Y.; Tan, R.; Wang, X.; Tian, R.; Liu, J.; Qu, H. JMJD3 is involved in neutrophil membrane proteinase 3 overexpression during the hyperinflammatory response in early sepsis (2018), Int. Immunopharmacol., 59, 40-46 .
[Martin 2016] Martin, K.R.; Kantari-Mimoun, C.; Yin, M.; Pederzoli-Ribeil, M.; Angelot-Delettre, F.; Ceroi, A.; Grauffel, C.; Benhamou, M.; Reuter, N.; Saas, P.; Frachet, P.; Boulanger, C.M.; Witko-Sarsat, V. Proteinase 3 is a phosphatidylserine-binding protein that affects the production and function of microvesicles (2016), J. Biol. Chem., 291, 10476-10489 .